Schematic diagram for the SCGB3A2-induced inhibition of the TGFB signaling pathway
Secretoglobin 3A2 Suppresses Bleomycin-induced Pulmonary Fibrosis by Transforming Growth Factor β Signaling Down-regulation. Reiko Kurotani, et al. J Biol Chem. 2011 Jun 3;286(22):19682-19692. PMC3103347, F7

Schematic diagram for the SCGB3A2-induced inhibition of the TGFβ signaling pathway. SCGB3A2 inhibits collagen production through STAT1 phosphorylation and increases expression of SMAD7, which inhibits TGFβ-mediated SMAD2/3 activation. A newly synthesized molecule X mediates the SCGB3A2-induced STAT1 phosphorylation.

Automatic matches of the figure's words to Homo sapiens gene names (unchecked): SCGB3A2, IFNG, STAT1, SMAD2, SMAD7
